CD59 inhibits formation of the membrane attack complex, protecting self-cells (Human).
GO-CAM causal activity model. Organism: Homo sapiens.

Steps, upstream to downstream:
1. protein sequestering activity, enabled by CD59 [direct assay: PMID 36797260]
   input: C8A [PMID 36797260]
   occurs in: plasma membrane [PMID 36797260]
   part of: negative regulation of activation of membrane attack complex (part of negative regulation of complement activation) [PMID 36797260]
   directly negatively regulates (-) step 2 (membrane attack complex wide pore channel activity) [direct assay: PMID 36797260]
2. wide pore channel activity, enabled by membrane attack complex (made of C5, C6, C7, C8A, C8B, C8G, C9) [direct assay: PMID 30552328]
   occurs in: plasma membrane [PMID 30552328]
   part of: complement activation [PMID 30552328]

Gene products: C5, C6, C7, C8A, C8B, C8G, C9, CD59